Text mining of the figure suggests these Homo sapiens genes: HBEGF, GNRHR, EGFR, EGR1, LHB, FSHB

Caption: Simplified GnRH signaling pathway for Homo sapiens. The Figure was modified starting from the whole pathway provided by KEGG (hsa04912). The whole pathway is provided in Supplementary Material. GnRH = Gonadotropin releasing hormone. GnRHR = Gonadotropin releasing hormone receptor. Gs and Gq/11 = G-proteins. PLC = Phospholipase C. DAG = Diacyl-glycerol. PKC = Protein Kinase C. MEKK, MKK3/6, p38MAPK, MAPK = different mitogen activates protein kinases. HB-EGF = Heparin binding epidermal growth factor. EGFR = Epidermal growth factor receptor. MEK. Mitogen-activated ERK kinase. ERK1/2 = extracellular signal-regulated kinases 1 and 2. Elk1 = Transcription factor ELK. Egr-1 = Early growth response protein 1. LH = Luteinizing hormone. FSH = Follicle-stimulating hormone. GSU = Glycoprotein hormone alpha-subunit.
Paper: Investigation of the Effects of Metallic Nanoparticles on Fertility Outcomes and Endocrine Modification of the Hypothalamic-Pituitary-Gonadal Axis. Miguel A. Sogorb, et al. Int J Mol Sci. 2023 Jul;24(14):11687. PMC10380468, F2
Pathway figure: Investigation of the Effects of Metallic Nanoparticles on Fertility Outcomes and Endocrine Modification of the Hypothalamic-Pituitary-Gonadal Axis
